indole-3-glycol (cpd27282) in ModelSEED biochemistry

formula C10H11NO2, charge 0, mass 177.0; SMILES OC[C@H](O)c1c[nH]c2ccccc12; InChIKey XNJDZRGYWQBBMZ-JTQLQIEISA-N

Synonyms: (1R)-1-(1H-indol-3-yl)ethane-1,2-diol; (indol-3-yl)glycol

MetaCyc INDOLE-3-GLYCOL

Formed in:
- O2 + 2 H+ + Tryptophol => H2O + indole-3-glycol (rxn24074, EC 1.13.99.3)
- O2 + Tryptophol + Donor-H2 <=> H2O + Acceptor + indole-3-glycol (rxn40665, EC 1.13.99.-)
- H2O + O2 + Tryptophol => H2O2 + indole-3-glycol (rxn58593)
- H2O + 2-(-indol-3-ylidene)ethanol => indole-3-glycol (rxn60281)
Consumed in:
- NAD + indole-3-glycol <=> NADH + H+ + 3-Indoleglycolaldehyde (rxn24075, EC 1.1.1.1)
- indole-3-glycol => 2 H+ + indole-3-ketol (rxn24078, EC 1.13.99.3)
- Acceptor + indole-3-glycol <=> Donor-H2 + indole-3-ketol (rxn45080)
- O2 + indole-3-glycol => H2O2 + indole-3-ketol (rxn57148)